GntR family transcriptional regulator, uxu operon transcriptional repressor
KEGG ortholog K13637
Symbol: uxuR

Functional classification
- KEGG Orthology (KO) > Brite Hierarchies > Protein families: genetic information processing > Transcription factors
- Transcription factors > Prokaryotic type > Helix-turn-helix > GntR family

Genes in model organisms
- Escherichia coli K-12 MG1655: uxuR

Cross-references
- COG: COG2186

References
- Bates Utz C et al. GntP is the Escherichia coli Fructuronic acid transporter and belongs to the UxuR regulon. J Bacteriol 186:7690-6 (2004) doi:10.1128/JB.186.22.7690-7696.2004
